# PTC3

Organism: Saccharomyces cerevisiae S288C
Source: Gene Ontology annotations (SGD)

Targets (1):
- CDC28 (S000000364), cyclin-dependent serine/threonine-protein kinase CDC28: target of protein serine/threonine phosphatase activity, direct assay, PMID 10580002

Regulator gene: S000000152, type 2C protein phosphatase PTC3
